1,2-dioctanoyl-3-O-beta-D-galactosyl-sn-glycerol + H2O = octanoyl-3-(beta-D-galactosyl)-sn-glycerol + octanoate + H(+)
Rhea reaction RHEA:48696

Left side:
- 1,2-dioctanoyl-3-O-beta-D-galactosyl-sn-glycerol [1,2-dioctanoyl-3-β-D-galactosyl-sn-glycerol]: CHEBI:90453; formula C25H46O10, charge 0; SMILES CCCCCCCC(=O)OC[C@H](CO[C@@H]1O[C@H](CO)[C@H](O)[C@H](O)[C@H]1O)OC(=O)CCCCCCC
- H2O [water]: CHEBI:15377; formula H2O, charge 0; SMILES O
Right side:
- octanoyl-3-(beta-D-galactosyl)-sn-glycerol [3-(β-D-galactosyl)monooctanoyl-sn-glycerol]: CHEBI:90769; formula C17H32O9, charge 0; SMILES [1*]OC[C@H](CO[C@@H]1O[C@H](CO)[C@H](O)[C@H](O)[C@H]1O)O[2*]
- octanoate: CHEBI:25646; formula C8H15O2, charge -1; SMILES CCCCCCCC(=O)[O-]
- H(+) [hydron]: CHEBI:15378; formula H, charge 1; SMILES [H+]
Reaction SMILES (left to right): CCCCCCCC(=O)OC[C@H](CO[C@@H]1O[C@H](CO)[C@H](O)[C@H](O)[C@H]1O)OC(=O)CCCCCCC.[H]O[H]>>[1*]OC[C@H](CO[C@@H]1O[C@H](CO)[C@H](O)[C@H](O)[C@H]1O)O[2*].CCCCCCCC(=O)[O-].[H+]
Status: approved, chemically balanced.
Specific form of: a 1,2-diacyl-3-O-(beta-D-galactosyl)-sn-glycerol + H2O = an acyl-3-O-(beta-D-galactosyl)-sn-glycerol + a fatty acid + H(+) (RHEA:57084)
General form of 1 reaction(s):
- 1,2-dioctanoyl-3-O-beta-D-galactosyl-sn-glycerol + H2O = 2-octanoyl-3-O-beta-D-galactosyl-sn-glycerol + octanoate + H(+) (RHEA:48456)

Enzymes curated in Swiss-Prot (7 proteins, 7 organisms):
- Cavia porcellus (Guinea pig): PNLIPRP2, Pancreatic lipase-related protein 2 (P81139; physiological direction left-to-right; experimental; PMID:20083229)
- Homo sapiens (Human): PNLIPRP2, Pancreatic lipase-related protein 2 (P54317; physiological direction left-to-right; experimental; PMID:20083229)
- Bos taurus (Bovine): PNLIPRP2, Pancreatic lipase-related protein 2 (A5PK46; physiological direction left-to-right; by similarity)
- Mus musculus (Mouse): Pnliprp2, Pancreatic lipase-related protein 2 (P17892; physiological direction left-to-right; by similarity)
- Myocastor coypus (Coypu) (Mus coypus): PNLIPRP2, Pancreatic lipase-related protein 2 (Q64424; physiological direction left-to-right; by similarity)
- Rattus norvegicus (Rat): Pnliprp2, Pancreatic lipase-related protein 2 (P54318; physiological direction left-to-right; by similarity)
- Sus scrofa (Pig): PNLIPRP2, Pancreatic lipase-related protein 2 (D7EZN2; physiological direction left-to-right; by similarity)

Literature: PMID:20083229
